Ligand: compound 7p [PMID: 7861416]
Type: synthetic organic

Targets:
1. CYP5A1 [TBXAS1] (inhibitor, inhibition; pIC50 5.0; human; PMID 7861416)
2. CYP8A1 [PTGIS] (inhibitor, inhibition; pIC50 6.0; human; PMID 7861416)